MerTK inhibitor 11
Type: synthetic organic

Targets:
MER proto-oncogene, tyrosine kinase [MERTK] (inhibitor, inhibition; pIC50 7.7; human; PMID 40391976)
TYRO3 protein tyrosine kinase [TYRO3] (inhibitor, inhibition; pIC50 6.0; human; PMID 40391976)